Hydrolyzable Tannins
Mus musculus, Comparative Toxicogenomics Database, MeSH D047348

Hydrolyzable Tannins results in decreased activity of protein:
- Cyp1a1, Cyp1a2, Cyp2e1, Nqo1 (PMID 12749824)
- Ano1 (PMID 32201246)
- Parg (PMID 11593040)

Hydrolyzable Tannins results in decreased expression of protein:
- Cyp2e1 (PMID 12749824)

Interactions in context:
- [Caffeine co-treated with coclaurine co-treated with aegeline co-treated with higenamine co-treated with Yohimbine co-treated with Hydrolyzable Tannins] results in increased expression of ABCB4 mRNA (PMID 28843594)
- [Caffeine co-treated with coclaurine co-treated with aegeline co-treated with higenamine co-treated with Yohimbine co-treated with Hydrolyzable Tannins] results in increased expression of ABCC2 mRNA (PMID 28843594)
- [Caffeine co-treated with coclaurine co-treated with aegeline co-treated with higenamine co-treated with Yohimbine co-treated with Hydrolyzable Tannins] results in increased expression of ABCC3 mRNA (PMID 28843594)
- [Caffeine co-treated with coclaurine co-treated with aegeline co-treated with higenamine co-treated with Yohimbine co-treated with Hydrolyzable Tannins] results in increased expression of ALDOA mRNA (PMID 28843594)
- [Caffeine co-treated with coclaurine co-treated with aegeline co-treated with higenamine co-treated with Yohimbine co-treated with Hydrolyzable Tannins] results in increased expression of AVPR1A mRNA (PMID 28843594)
- [Caffeine co-treated with coclaurine co-treated with aegeline co-treated with higenamine co-treated with Yohimbine co-treated with Hydrolyzable Tannins] results in decreased expression of BHMT mRNA (PMID 28843594)
- [Caffeine co-treated with coclaurine co-treated with aegeline co-treated with higenamine co-treated with Yohimbine co-treated with Hydrolyzable Tannins] results in increased expression of CCNG1 mRNA (PMID 28843594)
- [Caffeine co-treated with coclaurine co-treated with aegeline co-treated with higenamine co-treated with Yohimbine co-treated with Hydrolyzable Tannins] results in increased expression of CD36 mRNA (PMID 28843594)
- [Caffeine co-treated with coclaurine co-treated with aegeline co-treated with higenamine co-treated with Yohimbine co-treated with Hydrolyzable Tannins] results in increased expression of CDC14B mRNA (PMID 28843594)
- [Caffeine co-treated with coclaurine co-treated with aegeline co-treated with higenamine co-treated with Yohimbine co-treated with Hydrolyzable Tannins] results in increased expression of CEMIP2 mRNA (PMID 28843594)
- [Caffeine co-treated with coclaurine co-treated with aegeline co-treated with higenamine co-treated with Yohimbine co-treated with Hydrolyzable Tannins] results in decreased expression of CXCL12 mRNA (PMID 28843594)
- [Caffeine co-treated with coclaurine co-treated with aegeline co-treated with higenamine co-treated with Yohimbine co-treated with Hydrolyzable Tannins] results in increased expression of CYP1A2 mRNA (PMID 28843594)
- [Caffeine co-treated with coclaurine co-treated with aegeline co-treated with higenamine co-treated with Yohimbine co-treated with Hydrolyzable Tannins] results in decreased expression of FASN mRNA (PMID 28843594)
- [Caffeine co-treated with coclaurine co-treated with aegeline co-treated with higenamine co-treated with Yohimbine co-treated with Hydrolyzable Tannins] results in increased expression of GCLC mRNA (PMID 28843594)
- [Caffeine co-treated with coclaurine co-treated with aegeline co-treated with higenamine co-treated with Yohimbine co-treated with Hydrolyzable Tannins] results in increased expression of GSR mRNA (PMID 28843594)
- [Caffeine co-treated with coclaurine co-treated with aegeline co-treated with higenamine co-treated with Yohimbine co-treated with Hydrolyzable Tannins] results in increased expression of LPL mRNA (PMID 28843594)
- [Caffeine co-treated with coclaurine co-treated with aegeline co-treated with higenamine co-treated with Yohimbine co-treated with Hydrolyzable Tannins] affects the expression of LSS mRNA (PMID 28843594)
- [Caffeine co-treated with coclaurine co-treated with aegeline co-treated with higenamine co-treated with Yohimbine co-treated with Hydrolyzable Tannins] results in decreased expression of MIR101A mRNA (PMID 28843594)
- [Caffeine co-treated with coclaurine co-treated with aegeline co-treated with higenamine co-treated with Yohimbine co-treated with Hydrolyzable Tannins] affects the expression of MIR122 mRNA (PMID 28843594)
- [Caffeine co-treated with coclaurine co-treated with aegeline co-treated with higenamine co-treated with Yohimbine co-treated with Hydrolyzable Tannins] results in decreased expression of MIR192 mRNA (PMID 28843594)
- [Caffeine co-treated with coclaurine co-treated with aegeline co-treated with higenamine co-treated with Yohimbine co-treated with Hydrolyzable Tannins] results in increased expression of MLXIPL mRNA (PMID 28843594)
- Hydrolyzable Tannins inhibits the reaction [Tetradecanoylphorbol Acetate results in increased degradation of NFKBIA protein] (PMID 20026373)
- Hydrolyzable Tannins inhibits the reaction [Tetradecanoylphorbol Acetate results in increased phosphorylation of and results in increased activity of NFKBIB protein] (PMID 20026373)
- Hydrolyzable Tannins inhibits the reaction [Tetradecanoylphorbol Acetate results in increased expression of NOS2 protein] (PMID 20026373)
- Hydrolyzable Tannins inhibits the reaction [[Tetradecanoylphorbol Acetate results in increased expression of NOS2 protein] which results in increased abundance of Nitrites] (PMID 20026373)
- [Caffeine co-treated with coclaurine co-treated with aegeline co-treated with higenamine co-treated with Yohimbine co-treated with Hydrolyzable Tannins] results in increased expression of NQO1 mRNA (PMID 28843594)
- Hydrolyzable Tannins inhibits the reaction [3-chloroperbenzoic acid results in increased activity of ODC1 protein] (PMID 7653998)
- [Hydrolyzable Tannins results in decreased activity of PARG protein] which results in decreased susceptibility to Hydrogen Peroxide (PMID 11593040)
- [Hydrolyzable Tannins results in decreased activity of PARG protein] which results in decreased susceptibility to Methylnitronitrosoguanidine (PMID 11593040)
- Hydrolyzable Tannins inhibits the reaction [[Hydrogen Peroxide results in increased activity of PARP1 protein] which results in decreased abundance of NAD] (PMID 11593040)
- Hydrolyzable Tannins inhibits the reaction [[Methylnitronitrosoguanidine results in increased activity of PARP1 protein] which results in decreased abundance of NAD] (PMID 11593040)
- [Caffeine co-treated with coclaurine co-treated with aegeline co-treated with higenamine co-treated with Yohimbine co-treated with Hydrolyzable Tannins] results in increased expression of PLA2G12A mRNA (PMID 28843594)
- Hydrolyzable Tannins inhibits the reaction [Tetradecanoylphorbol Acetate results in increased activity of and results in increased expression of PTGS2 protein] (PMID 20026373)
- Hydrolyzable Tannins inhibits the reaction [Tetradecanoylphorbol Acetate results in increased activity of RELA protein] (PMID 20026373)
- Hydrolyzable Tannins inhibits the reaction [Tetradecanoylphorbol Acetate results in increased localization of RELA protein] (PMID 20026373)
- [Caffeine co-treated with coclaurine co-treated with aegeline co-treated with higenamine co-treated with Yohimbine co-treated with Hydrolyzable Tannins] results in decreased expression of SCD1 mRNA (PMID 28843594)
- [Caffeine co-treated with coclaurine co-treated with aegeline co-treated with higenamine co-treated with Yohimbine co-treated with Hydrolyzable Tannins] results in decreased expression of THRSP mRNA (PMID 28843594)
- [Caffeine co-treated with coclaurine co-treated with aegeline co-treated with higenamine co-treated with Yohimbine co-treated with Hydrolyzable Tannins] results in increased expression of TXNRD1 mRNA (PMID 28843594)

Effects on cell and tissue processes:
- Hydrolyzable Tannins inhibits the reaction [ANO1 protein results in increased chloride transmembrane transport], in CHO Cells (PMID 32201246)
- Hydrolyzable Tannins results in increased histone H3 acetylation, in NIH 3T3 Cells (PMID 26636673)
- [Caffeine co-treated with coclaurine co-treated with aegeline co-treated with higenamine co-treated with Yohimbine co-treated with Hydrolyzable Tannins] results in decreased positive regulation of multicellular organism growth (PMID 28843594)
- [Caffeine co-treated with coclaurine co-treated with aegeline co-treated with higenamine co-treated with Yohimbine co-treated with Hydrolyzable Tannins] affects regulation of organ growth, in Liver (PMID 28843594)
- [Caffeine co-treated with coclaurine co-treated with aegeline co-treated with higenamine co-treated with Yohimbine co-treated with Hydrolyzable Tannins] affects regulation of organ growth, in Kidney (PMID 28843594)
